Pathway figure: Complex Roles of mTOR in Adipocytes and Beyond
Paper: The Complex Roles of mTOR in Adipocytes and Beyond. Peter Lee, et al. Trends Endocrinol Metab. ;28(5):319-339. PMC5682923, F1
Text mining of the figure suggests these Homo sapiens genes: GRB10, PDK1, TFEB, PTEN, FLCN, RHEB, SLC38A9

Caption: (A) Simplified view of mTORC1 signaling. Multiple inputs converge upon mTORC1; amino acids and growth factor signaling are the best described and are depicted here. In the cytoplasm, the Sestrin and Castor proteins function as sensors for leucine and arginine. In response to direct amino acid binding, they release a break on the Gator2 and Gator1 complexes, which promote mTORC1 localization to the lysosome by allowing activation of the Rag-GTPases. This requires RagA/B conversion to the GTP bound form and RagC/D conversion to the GDP bound form respectively. Insulin and other growth factors activate mTORC1 through AKT, which phosphorylates the TSC GAP complex and thereby activates the Rheb GTPase. mTORC2 directly phosphorylates AKT and is required for full AKT activity; however, many studies indicate that mTORC2 is not essential for mTORC1 activity. Therefore, we have illustrated the connection between mTORC2 and AKT with a grey arrow in this panel. The mTORC1 activator Rheb also resides at the lysosome. Thus, amino acid sufficiency enables growth factor-driven mTORC1 activation by putting mTORC1 in proximity to its activator. Mechanisms of amino acid sensing from within the lysosome through the Slc38A9 and v-ATPase have also been described. Once activated, mTORC1 phosphorylates many substrates involved in anabolic metabolism and cell growth. Some mTORC1 targets such as S6K and GRB10 can feedback and inhibit insulin signaling.(B) Simplified view of mTORC2 signaling, which is less well understood. mTORC2 directly phosphorylates AKT at S473 in a C-terminal hydrophobic motif, which along with T308 phosphorylation by PDK1 in the kinase domain, is required for full AKT activity. These phosphosite locations correspond to AKT1; however, AKT exists in three isoforms (AKT1, AKT2, and AKT3) each containing structurally identical phosphorylation sites that are all thought to be regulated similarly by mTORC2. The classic model is that AKT is activated at the plasma membrane and this is facilitated by PI3K-generated PI(3,4,5)P3, which recruits PDK1 and AKT to the membrane through their PH domains. Traditionally, S473 phosphorylation was thought to be essential for subsequent T308 phosphorylation, which is critical for AKT kinase activity. However, genetic studies showed that a certain level of T308 phosphorylation can occur independently of S473 and that this is sufficient for AKT activity towards many downstream substrates including the TSC-Rheb-mTORC1 pathway. Thus, the essential role of AKT-S473 phosphorylation remains unclear. mTORC2 can also phosphorylate the SGK and PCKα kinases, which like AKT belong to the AGC kinase family. Unlike the case for AKT, mTORC2 is thought to be essential for all PKCα and SGK activity. It is unclear whether there are additional direct mTORC2 substrates though this has been speculated. Many upstream inputs to mTORC2 and potential intracellular sites of localization of mTORC2 have been described although a unifying mechanism of activation remains elusive. (C) Recent studies suggest that catecholamines might also stimulate mTORC1 through PKA signaling, and that this is important form promoting the browning of white adipose tissue.
